di-(5-methylhexyl)phthalate
Rattus norvegicus, Comparative Toxicogenomics Database, MeSH C042791

Di-(5-methylhexyl)phthalate results in decreased expression of mRNA:
- Cyp11a1, Cyp17a1, Dhh, Hsd17b3, Hsd3b1, Insl3, Lhcgr, Scarb1, Star (PMID 33912029)

Di-(5-methylhexyl)phthalate results in decreased expression of protein:
- Cyp11a1, Insl3 (PMID 33912029)

Effects on cell and tissue processes:
- di-(5-methylhexyl)phthalate results in increased negative regulation of male gonad development, in Testis (PMID 33912029)
- di-(5-methylhexyl)phthalate results in increased negative regulation of testosterone secretion, in Blood, Serum (PMID 33912029)
